An enzyme class
Reactions measured:
- NAD+ + Carnitine <-> NADH + H+ + 3-Dehydrocarnitine
- NAD+ + L-Carnitine <-> NADH + H+ + 3-Dehydrocarnitine

EC 1.1.1.108, carnitine 3-dehydrogenase (SABIO-RK enzyme)
Other names: carnitine:NAD+ 3-oxidoreductase
Class: Oxidoreductases > Acting on the CH-OH group of donors > With NAD(+) or NADP(+) as acceptor